Organism: Campylobacter jejuni subsp. jejuni serotype O:2 (strain ATCC 700819 / NCTC 11168)

Sub-pathway: AMP from IMP
Step 1 of 2: Adenylosuccinate synthetase, gene purA (Cj1498c), UniProt Q9PMG4, EC 6.3.4.4
  IMP + L-aspartate + GTP = N(6)-(1,2-dicarboxyethyl)-AMP + GDP + phosphate + 2 H(+) [RHEA:15753]
  Cofactors: Mg(2+)
  Location: Cytoplasm
  Evidence for the pathway: by sequence model

Pathway: AMP biosynthesis via de novo pathway (purine metabolism) in Campylobacter jejuni subsp. jejuni serotype O:2 (strain ATCC 700819 / NCTC 11168).
